SEED subsystem: Trehalose Biosynthesis

Trehalose is a disaccharide consisting of two subunits of glucose bound by an alpha:1-1
linkage (alpha-D-glucopyranosil alpha-D-glucopyranoside.
Trehalose biosynthesis ability is present in eubacteria, archaea, plants, fungi
and animals. In bacteria there are five different biosynthetic routes, whereas in
fungi, plants and animals there is only one.
There are at least five biosynthetic pathways known for trehalose.

Interestingly, several eubacterial species have multiple pathways, while eukaryotes
have only the TPS/TPP pathway. Vertebrates have lost the capacity to synthesise trehalose
but can break it down to glucose with trehalase.
Eubacteria was the only group where the five pathways were found although not all
together in a single species, most of them having from two to four pathways. The
presence of several biosynthetic pathways in the same organism may be due to the
strict requirement to accumulate trehalose under changeable environmental conditions,
which could limit substrate availability for each pathway. A number of eubacterial
species have multiple copies of some of these pathways. For example, Mesorhizobium
loti, Mycobacterium tuberculosis, Ralstonia solanacearum and Xanthomonas campestris
have two TPS genes, while Thermoanaerobacter tengcongensis has two genes for trehalose
phosphorylase (treP). Phylogenetic analyses suggest that paralogous TPS genes are
the product of lateral gene transfer events instead of recent gene duplications.
The TS pathway might be exclusive to eubacteria, while TreT was only observed in
Archaea and Thermotoga maritima, a thermophilic eubacteria which inherited a substantial
part of its genome from Archaea by lateral gene transfer. In fungi, plants and invertebrates
only the TPS/TPP pathway is present; no homologues to other trehalose biosynthetic
genes were found.

*******FUNCTIONAL VARIANTS:********

1.1 – The most conserved TPS/TPP pathway is present;
1.2 - TS (Trehalose synthase) pathway is present;
1.3 - TreY/TreZ (conversion of maltodextrines to trehalose) pathway;
1.4 - Trehalose phosphorylase (TP) pathway is present;
1.123 – all listed above pathways are present;
1.1x – TPS/TPP pathway is present, and one more is possible

========= TPS/TPP pathway:=================

The first pathway was discovered about 50 years ago, is the most widely distributed, and it has been reported in eubacteria, archaea, fungi, insects, and plants. It involves two enzymatic steps catalyzed by trehalose-6-phosphate synthase (TPS) and trehalose-phosphatase (TPP). TPS catalyzes the transfer of glucose from UDP-glucose to glucose 6-phosphate forming trehalose 6-phosphate (T6P) and UDP, while TPP dephosphorylates T6P to trehalose and inorganic phosphate.
Many studies showed a high conservation of the genomic linkage of the TPS and TPP proteins in eubacteria and in archaea, very likely forming part of a single operon. The only exceptions are bacteria of the genus Mycobacterium, cyanobacteria and S. meliloti in which the TPS and TPP coding genes are not clustered in the genome.

The TPS protein is formed by a single phosphatase domain in prokaryotes while in almost all eukaryotes and in P. aerophylum the TPS proteins are fused to the TPP domain. This organization suggests that all the eukaryotic TPS and TPP fused proteins descend from a common ancestor. C. elegans_1 and C. elegans_2 proteins are not fused to TPP and are clustered with Streptomyces apart from the rest of the eukaryotic proteins.
Some putative TPS/TPP fusion proteins lack both enzymatic activities and are only regulatory subunits, such as ScTPS3 and ScTSL1. There are only three proteins were identified in P. aerophilum, D. melanogaster and A. gambiae species, conserving the residues and active sites of both TPS and TPP domains. These are the first putative TPS/TPP fusion proteins with the two domains found so far.

======== TS pathway:===============

The second biosynthetic pathway, the enzyme trehalose synthase (TS) isomerises the alpha1-alpha4 bond of maltose to a alpha1-alpha1 bond, forming trehalose. This enzyme was first reported in Pimelobacter sp. and orthologs of this protein have been found in other eubacteria

======== TreY/ TreZ pathway:===============

The third pathway involves the conversion of maltodextrines (maltooligosaccharides, glycogen and starch) to trehalose. This pathway was reported in thermophilic archaea of the genus Sulfolobus. These organisms synthesize trehalose in two enzymatic steps catalyzed by maltooligosyl trehalose synthase (TreY), coded by the treY gene, which promotes the transglycosylation of the last glucose moiety at the reduced end of maltodextrins from a alpha1-alpha4 to a alpha1-alpha1 bond leading to maltooligosyltrehalose, which contains a trehalose moiety at the end of the polymer. Next, maltooligosyl trehalose trehalohydrolase (TreZ), coded by the treZ gene, catalyses the hydrolytic release of trehalose.

TreX -Isoamylase (also known as glycogen- or starch-debranching enzyme) hydrolyzes the alpha -1,6-glucosidic linkages in glycogen, or the alpha -1,4-glucosidic linkages found in other polysaccharides such as starch to produce maltodextrin.
In Corynebacterium glutamicum, which possess three different pathways for the biosynthesis of trehalose, this is the main route for trehalose biosynthesis. Recently it has been shown that this pathway is present in the bacterium Brevibacterium helvolum and is prevalent in Rhizobiaceae , including Bradyrhizobium japonicum , Bradyrhizobium elkanii , Rhizobium sp. NGR234 , Sinorhizobium meliloti Rm2011 , Rhizobium tropici , Rhizobium leguminosarum bv. viciae , Rhizobium leguminosarum bv. trifolii , and Azorhizobium caulinodans.

======== TreT pathway:===============

A new biosynthetic pathway for trehalose was found in the hyperthermophilic archaeon Thermococcus litoralis, and involves the trehalose glycosyltransferring synthase (TreT), which catalyses the reversible formation of trehalose from ADP-glucose and glucose. It can also use UDP-glucose and GDP-glucose, although it is less efficient with these substrates. The TreT enzyme transfers the glucose moiety from ADP-glucose, and joins it at position 1 of another glucose molecule to form trehalose (Ref.2).

=======REFERENCES:================

1. Avonce N, Mendoza-Vargas A, Morett E, Iturriaga G. Insights on the evolution of trehalose biosynthesis. BMC Evol Biol. 2006 Dec 19;6:109. PMID: 17178000

2. Cardoso FS, Castro RF, Borges N, Santos H. Biochemical and genetic characterization of the pathways for trehalose metabolism in Propionibacterium freudenreichii, and their role in stress response. Microbiology. 2007 Jan;153(Pt 1):270-80. PMID: 17185556




ScenarioInput CompoundsOutput CompoundsPaint on MapStatus in 240292.3



Starch and sucrose metabolism (link to KEGG)

Literature:
Biochemical and genetic characterization of the pathways for trehalose metabolism in Propionibacterium freudenreichii, and their role in stress response. Cardoso FS Microbiology (Reading, England) 2007 Jan, PMID 17185556
Insights on the evolution of trehalose biosynthesis. Avonce N BMC evolutionary biology 2006 Dec 19, PMID 17178000